Reaction: 3,5-diiodo-L-tyrosine:2-oxoglutarate aminotransferase
KEGG reaction R03207

## Equation
3,5-Diiodo-L-tyrosine + 2-Oxoglutarate <=> 3,5-Diiodo-4-hydroxyphenylpyruvate + L-Glutamate

## Compounds
L-Glutamate (C00025, C5H9NO4)
2-Oxoglutarate (C00026, C5H6O5)
3,5-Diiodo-L-tyrosine (C01060, C9H9I2NO3)
3,5-Diiodo-4-hydroxyphenylpyruvate (C01244, C9H6I2O4)

## Substrate-product pairs
L-Glutamate / 2-Oxoglutarate (RC00006)
3,5-Diiodo-L-tyrosine / 3,5-Diiodo-4-hydroxyphenylpyruvate (RC00006)

## Enzymes
diiodotyrosine transaminase (EC 2.6.1.24)

## Cross-references
RHEA: 19784
